Left side:
- 17beta,19-dihydroxy-3-oxo-5alpha-androstanone [19-hydroxy-5α-dihydrotestosterone]: CHEBI:137031; formula C19H30O3, charge 0; SMILES C[C@]12CC[C@H]3[C@@H](CC[C@H]4CC(=O)CC[C@@]43CO)[C@@H]1CC[C@@H]2O
- reduced [NADPH--hemoprotein reductase]: GENERIC:11964; reactive part FMNH2 (CHEBI:57618)
- O2 [dioxygen]: CHEBI:15379; formula O2, charge 0; SMILES O=O
Right side:
- 17beta-hydroxy-3,19-dioxo-5alpha-androstanone [19-oxo-5α-dihydrotestosterone]: CHEBI:137032; formula C19H28O3, charge 0; SMILES C[C@]12CC[C@H]3[C@@H](CC[C@H]4CC(=O)CC[C@@]43C=O)[C@@H]1CC[C@@H]2O
- oxidized [NADPH--hemoprotein reductase]: GENERIC:11965; reactive part FMN (CHEBI:58210)
- H(+) [hydron]: CHEBI:15378; formula H, charge 1; SMILES [H+]
- 2 x H2O [water]: CHEBI:15377; formula H2O, charge 0; SMILES O
Reaction SMILES (left to right): [H][C@@]12CC[C@]3([H])[C@]([H])(CC[C@]4(C)[C@@H](O)CC[C@@]34[H])[C@@]1(CO)CCC(=O)C2.CC1=C(C)C=C2C(=C1)NC1=C(NC(=O)NC1=O)N2C[C@H](O)[C@H](O)[C@H](O)COP(=O)([O-])[O-].O=O>>[H][C@@]12CC[C@]3([H])[C@]([H])(CC[C@]4(C)[C@@H](O)CC[C@@]34[H])[C@@]1(C=O)CCC(=O)C2.CC1=C(C)C=C2C(=C1)/N=C1/C(=O)[N-]C(=O)N=C1N2C[C@H](O)[C@H](O)[C@H](O)COP(=O)([O-])[O-].[H]O[H].[H]O[H].[H+]
Status: approved, chemically balanced.

Enzymes curated in Swiss-Prot (7 proteins, 7 organisms):
- Homo sapiens (Human): CYP19A1, Aromatase (P11511; physiological direction left-to-right; experimental; PMID:22773874)
- Bos taurus (Bovine): CYP19A1, Aromatase (P46194; physiological direction left-to-right; by similarity)
- Canis lupus familiaris (Dog) (Canis familiaris): CYP19A1, Aromatase (Q5QQX7; physiological direction left-to-right; by similarity)
- Capra hircus (Goat): CYP19A1, Aromatase (Q6YI21; physiological direction left-to-right; by similarity)
- Equus caballus (Horse): CYP19A1, Aromatase (O46512; physiological direction left-to-right; by similarity)
- Leucopleurus acutus (Atlantic white-sided dolphin) (Lagenorhynchus acutus): CYP19A1, Aromatase (Q69FB6; physiological direction left-to-right; by similarity)
- Mus musculus (Mouse): Cyp19a1, Aromatase (P28649; physiological direction left-to-right; by similarity)

Literature: PMID:22773874

These participants make up RHEA:53204: 17beta,19-dihydroxy-3-oxo-5alpha-androstanone + reduced [NADPH--hemoprotein reductase] + O2 = 17beta-hydroxy-3,19-dioxo-5alpha-androstanone + oxidized [NADPH--hemoprotein reductase] + 2 H2O + H(+)
